# xylan degradation locus of Prevotella sp. PMUR (PUL0624)

Experimentally studied polysaccharide utilization locus (dbCAN-PUL).
Substrate: xylan
Direction: degradation
Organism: Prevotella sp. PMUR
Genome: JABKKF010000001.1, 437271-467310
Loci: HPS56_01555-HPS56_01605
Evidence: RNA-Seq
PMID: 33113351
CAZyme families: GH128,GH43_24,GH51_2|GH43_19
Paper: Distinct Polysaccharide Utilization Determines Interspecies Competition between Intestinal Prevotella spp. 33113351, Cell Host Microbe. 2020 Dec 9;28(6):838-852.e6. doi: 10.1016/j.chom.2020.09.012. Epub 2020 Oct 27.

Prevotella spp. are a dominant bacterial genus within the human gut. Multiple Prevotella spp. co-exist in some individuals, particularly those consuming plant-based diets. Additionally, Prevotella spp. exhibit variability in the utilization of diverse complex carbohydrates. To investigate the relationship between Prevotella competition and diet, we isolated Prevotella species from the mouse gut, analyzed their genomes and transcriptomes in vivo, and performed competition experiments between species in mice. Diverse dominant Prevotella species compete for similar metabolic niches in vivo, which is linked to the upregulation of specific polysaccharide utilization loci (PULs). Complex plant-derived polysaccharides are required for Prevotella spp. expansion, with arabinoxylans having a prominent impact on species abundance. The most dominant Prevotella species encodes a specific tandem-repeat trsusC/D PUL that enables arabinoxylan utilization and is conserved in human Prevotella copri strains, particularly among those consuming a vegan diet. These findings suggest that efficient (arabino)xylan-utilization is a factor contributing to Prevotella dominance.

Genes in order:

HPS56_01555, 1-1143 (+): CAZyme, GH43_24
HPS56_01560, 1612-5211 (+): T9SS type A sorting domain-containing protein
HPS56_01565, 5310-9560 (+): CAZyme, GH51_2 + GH43_19
HPS56_01570, 9576-12287 (+): hypothetical protein
HPS56_01575, 12364-15657 (+): transporter, TC 1.B.14.6.1
HPS56_01580, 15673-17397 (+): transporter, TC 8.A.46.1.4
HPS56_01585, 17434-19506 (+): fasciclin
HPS56_01590, 19531-21225 (+): beta-Ig-H3/fasciclin
HPS56_01595, 21259-24543 (+): transporter, TC 1.B.14.6.1
HPS56_01600, 24565-26331 (+): RagB/SusD family nutrient uptake outer membrane protein
HPS56_01605, 26372-30040 (+): CAZyme, GH128